Relations of Homo sapiens TAF6 in Comparative Toxicogenomics Database, through Pathway Commons
This database curates links between chemicals and genes. Its gene-to-gene pairs are inferred by rule, often only because both genes are linked to the same chemical, so the cited papers may not show a direct effect.

TAF6 has its state changed by OGA.
TAF6 is affected by 4,4'-sulfonyldiphenol [PMID 31601247]; Arsenic [PMID 25304211]; CGP 52608 [PMID 28238834]; FR900359 [PMID 37730182]; Vitamin E [PMID 19244175]; acetylsalicylic acid [PMID 11906190]; acrolein [PMID 32699268, 32845096]; all-trans-retinoic acid [PMID 16604517, 33167477]; alpha-pinene [PMID 32699268]; aristolochic acid A [PMID 33212167]; bisphenol A [PMID 31601247]; caffeine [PMID 35688186]; copper(II) sulfate [PMID 19549813]; diazinon [PMID 22964155]; dicrotophos [PMID 28302478]; enzyme inhibitor [PMID 23301498]; fulvestrant [PMID 31601247]; gallic acid [PMID 34408198]; ivermectin [PMID 32959892]; ozone [PMID 32699268, 32845096]; paracetamol [PMID 22230336]; valproic acid [PMID 29154799]; volatile organic compound [PMID 32699268].
TAF6 is in a complex with RORA.